psmd10 (ZFIN:ZDB-GENE-050112-1)
Organism: Danio rerio
Type: Gene Ontology causal activity model

Annotated activities:
- psmd10 acts causally upstream of or within regulation of apoptotic process [mutant phenotype: PMID 28668389]
- psmd10 acts causally upstream of or within regulation of cell population proliferation [mutant phenotype: PMID 28668389]
- psmd10 acts causally upstream of or within lipid homeostasis [mutant phenotype: PMID 21722753]